A compound

Properties:
Formula: C21H20O8
Exact mass: 400.1158
Mol weight: 400.38

Reactions:
UDP-glucose + Flavonol <=> UDP + this compound (R03267, EC 2.4.1.91)
UDP-L-rhamnose + this compound <=> UDP + Flavonol 3-O-[alpha-L-rhamnosyl-(1->6)-beta-D-glucoside] (R03880, EC 2.4.1.159)
Malonyl-CoA + this compound <=> CoA + Flavonol 3-O-(6-O-malonyl-beta-D-glucoside) (R04356, EC 2.3.1.116)
UDP-glucose + this compound <=> UDP + Flavonol 3-O-beta-D-glucosyl-(1->2)-beta-D-glucoside (R07339, EC 2.4.1.239)

Classification:
Glycosides > O-glycosides > Flavonoid glycosides > Flavones and flavonols

The compound described above: Flavonol 3-O-beta-D-glucoside
KEGG compound C03946
Also called: Flavonol 3-O-D-glucoside

Comment:
Generic compound in reaction hierarchy

Cross-references:
PubChem: 6669
ChEBI: 16816
J-GLOBAL: J397.687D
